cytochrome P450 family 3 subfamily A5
KEGG ortholog K17690
Symbol: CYP3A5
EC: 1.14.14.1

[Reactions catalysed]
* Estrone + H+ + Oxygen + NADPH <=> 16alpha-Hydroxyestrone + NADP+ + H2O (R02356)
* Dehydroepiandrosterone + H+ + Oxygen + NADPH <=> 16alpha-Hydroxydehydroepiandrosterone + NADP+ + H2O (R03408)
* Ifosfamide <=> Dechloroethylcyclophosphamide + Chloroacetaldehyde (R08286)
* Ifosfamide <=> 2-Dechloroethylifosfamide + Chloroacetaldehyde (R08287)
* Retinoate + [Reduced NADPH---hemoprotein reductase] + Oxygen <=> all-trans-18-Hydroxyretinoic acid + [Oxidized NADPH---hemoprotein reductase] + H2O (R08390)
* Retinoate + NADPH + H+ + Oxygen <=> all-trans-5,6-Epoxyretinoic acid + NADP+ + H2O (R08391)
* Retinoate + [Reduced NADPH---hemoprotein reductase] + Oxygen <=> all-trans-4-Hydroxyretinoic acid + [Oxidized NADPH---hemoprotein reductase] + H2O (R08392)
* Aflatoxin B1 + Oxygen + NADPH + H+ <=> Aflatoxin Q1 + H2O + NADP+ (R09404)
* Aflatoxin B1 + Oxygen + NADPH + H+ <=> Aflatoxin B1-exo-8,9-epoxide + H2O + NADP+ (R09408)

[Pathways]
* Steroid hormone biosynthesis (map00140)
* Retinol metabolism (map00830)
* Metabolism of xenobiotics by cytochrome P450 (map00980)
* Drug metabolism - cytochrome P450 (map00982)
* Metabolic pathways (map01100)
* Chemical carcinogenesis - DNA adducts (map05204)

[Diseases]
* High blood pressure (H01633)

[Functional classification]
* KEGG Orthology (KO) > Brite Hierarchies > Protein families: metabolism > Cytochrome P450
* Enzymes > 1. Oxidoreductases > 1.14  Acting on paired donors, with incorporation or reduction of molecular oxygen > 1.14.14  With reduced flavin or flavoprotein as one donor, and incorporation of one atom of oxygen into the other donor > 1.14.14.1  unspecific monooxygenase
* Cytochrome P450 > Cytochrome P450, animal type > CYP3 family

[Genes in model organisms]
* Homo sapiens (human): CYP3A5

[References]
* Aoyama T et al. Cytochrome P-450 hPCN3, a novel cytochrome P-450 IIIA gene product that is differentially expressed in adult human liver. cDNA and deduced amino acid sequence and distinct specificities of cDNA-expressed hPCN1 and hPCN3 for the metabolism of steroid hormones and cyclosporine. J Biol Chem 264:10388-95 (1989) PMID:2732228
* McArthur AG et al. Phylogenetic analysis of the cytochrome P450 3 (CYP3) gene family. J Mol Evol 57:200-11 (2003) doi:10.1007/s00239-003-2466-x
